Reaction: 2-Hydroxylamino-4,6-dinitrotoluene + NADH + H+ <=> 2-Amino-4,6-dinitrotoluene + NAD+ + H2O
KEGG reaction R08043

[Equation]
2-Hydroxylamino-4,6-dinitrotoluene + NADH + H+ <=> 2-Amino-4,6-dinitrotoluene + NAD+ + H2O

[Compounds]
- H2O (C00001, H2O)
- NAD+ (C00003, C21H28N7O14P2)
- NADH (C00004, C21H29N7O14P2)
- H+ (C00080, H)
- 2-Hydroxylamino-4,6-dinitrotoluene (C16393, C7H7N3O5)
- 2-Amino-4,6-dinitrotoluene (C16395, C7H7N3O4)

[Substrate-product pairs]
- NAD+ / NADH (RC00001)
- 2-Hydroxylamino-4,6-dinitrotoluene / 2-Amino-4,6-dinitrotoluene (RC01760)

[Pathways]
- Nitrotoluene degradation (map00633)
- Microbial metabolism in diverse environments (map01120)

[Enzymes]
- (EC 1.7.1.-)

[Comment]
- nitroreductase
